TYK2: innate immunity interactions
Curated in InnateDB. Organism: Homo sapiens.

- IFNAR1 interacts with TYK2 (physical association). pull down, PMID 10523853; coimmunoprecipitation, kidney cell line, PMID 15337770; anti bait coimmunoprecipitation, myeloma cell line, PMID 14647450; pull down, PMID 9733772; coimmunoprecipitation, T cell, acute lymphoblastic leukemia cell line, PMID 7559568; affinity chromatography technology, PMID 15337770; affinity chromatography technology, PMID 15356134; affinity chromatography technology, PMID 18474601
- IFNAR1 physically interacts with TYK2 (physical interaction). gst pull down, Mono-Mac-6 cell, PMID 8524272; gst pull down, kidney, PMID 9461596; experimental interaction detection, PMID 7526154; pull down, PMID 9733772; pull down, PMID 24704786
- PTPN6 physically interacts with TYK2 (physical interaction). coimmunoprecipitation, Mono-Mac-6 cell, PMID 8524272; enzymatic study, PMID 7629131
- Phosphorylation of IFNAR1 by TYK2 (phosphorylation; TYK2 as enzyme, IFNAR1 as enzyme target). in-gel kinase assay, fibrosarcoma cell line, PMID 8702790; in-gel kinase assay, epithelial cell, ovary, PMID 8605876
- TYK2 interacts with EIF2AK2 (physical association). anti bait coimmunoprecipitation, fibroblast, fibrosarcoma cell line, PMID 23236554; affinity chromatography technology, PMID 17290288
- TYK2 interacts with GNB2L1 (physical association). coimmunoprecipitation, kidney, PMID 15240704; two hybrid, PMID 15240704; pull down, PMID 12960323; affinity chromatography technology, PMID 12960323
- TYK2 interacts with IL13RA1 (physical association). affinity chromatography technology, PMID 10409622; unspecified method, monocyte, PMID 12223527
- TYK2 interacts with LYN (physical association). protein kinase assay, PMID 9633884; pull down, PMID 9633884
- TYK2 physically interacts with JAK3 (physical interaction). coimmunoprecipitation, myofibroblast cell, lung, PMID 12207328
- TYK2 physically interacts with PTAFR (physical interaction). anti tag coimmunoprecipitation, fibroblast, kidney, PMID 14500680; anti tag coimmunoprecipitation, fibroblast, kidney, PMID 11309383
- TYK2 physically interacts with PTPN11 (physical interaction). coimmunoprecipitation, fibrosarcoma cell line, PMID 9794795
- TYK2 physically interacts with STAT5A (physical interaction). coimmunoprecipitation, myoblast, acute myeloid leukemia cell line, PMID 9872990
- TYK2 physically interacts with STAT5B (physical interaction). coimmunoprecipitation, myoblast, acute myeloid leukemia cell line, PMID 9872990
- TYK2 physically interacts with TYK2 (physical interaction; TYK2 as enzyme, TYK2 as enzyme target). in-gel kinase assay, fibrosarcoma cell line, PMID 8702790; enzymatic study, PMID 8609418
- VAV1 physically interacts with TYK2 (physical interaction). coimmunoprecipitation, B cell, Burkitt lymphoma cell line, PMID 9038355
- ZNF333 interacts with TYK2 (physical association). anti tag coimmunoprecipitation, epithelial cell, embryonic kidney cell line, PMID 26186194